Organism: Homo sapiens

Subunits:
Anaphase-promoting complex subunit 10 (ANAPC10, UniProt Q9UM13). Component of the anaphase promoting complex/cyclosome (APC/C), a cell cycle-regulated E3 ubiquitin ligase that controls progression through mitosis and the G1 phase of the cell cycle. The APC/C complex acts by mediating ubiquitination and subsequent degradation of target proteins: it mainly mediates the formation of 'Lys-11'-linked polyubiquitin chains and, to a lower extent, the formation of 'Lys-48'- and 'Lys-63'-linked polyubiquitin chains.
Cadherin-1 (CDH1, UniProt P12830). E-Cad/CTF2 promotes non-amyloidogenic degradation of Abeta precursors. Has a strong inhibitory effect on APP C99 and C83 production
Enhancer of filamentation 1 (NEDD9, UniProt Q14511). Docking protein which plays a central coordinating role for tyrosine-kinase-based signaling related to cell adhesion. May function in transmitting growth control signals between focal adhesions at the cell periphery and the mitotic spindle in response to adhesion or growth factor signals initiating cell proliferation. May play an important role in integrin beta-1 or B cell antigen receptor (BCR) mediated signaling in B- and T-cells. Integrin beta-1 stimulation leads to recruitment of various proteins including CRK, NCK and SHPTP2 to the tyrosine phosphorylated form
Mothers against decapentaplegic homolog 3 (SMAD3, UniProt P84022). Receptor-regulated SMAD (R-SMAD) that is an intracellular signal transducer and transcriptional modulator activated by TGF-beta (transforming growth factor) and activin type 1 receptor kinases. Binds the TRE element in the promoter region of many genes that are regulated by TGF-beta and, on formation of the SMAD3/SMAD4 complex, activates transcription. Also can form a SMAD3/SMAD4/JUN/FOS complex at the AP-1/SMAD site to regulate TGF-beta-mediated transcription. Has an inhibitory effect on wound healing probably by modulating both growth and migration of primary keratinocytes and by altering the TGF-mediated chemotaxis of monocytes. This effect on wound healing appears to be hormone-sensitive. Regulator of chondrogenesis and osteogenesis and inhibits early healing of bone fractures. Positively regulates PDPK1 kinase activity by stimulating its dissociation from the 14-3-3 protein YWHAQ which acts as a negative regulator.

Enzyme or complex: SMAD3-HEF1-APC10-CDH1 complex